Curated chemical-gene interactions, Comparative Toxicogenomics Database
Organism: Rattus norvegicus

The compound affects the activity of protein:
- Arrb2, Src (PMID 16624952)

The compound results in increased activity of protein:
- Mapk1, Mapk3 (PMID 16624952)

The compound binds to protein:
- Gria4 (PMID 10556940)

Interactions in context:
- the compound inhibits the reaction [Capsaicin results in increased expression of FOS] (PMID 10401552)
- 1-amino-1,3-dicarboxycyclopentane inhibits the reaction [the compound binds to GRIA4 protein] (PMID 10556940)
- Quisqualic Acid inhibits the reaction [the compound binds to GRIA4 protein] (PMID 10556940)
- [the compound results in increased activity of MAPK1 protein] which results in decreased susceptibility to Rotenone (PMID 16624952)
- [the compound results in increased activity of MAPK3 protein] which results in decreased susceptibility to Rotenone (PMID 16624952)
- the compound inhibits the reaction [1-Methyl-4-phenylpyridinium results in increased expression of NOS2 protein] (PMID 15686497)

Effects on cell and tissue processes:
- the compound inhibits the reaction [Elapid Venoms results in increased apoptotic process], in Brain, Neurons, Cells, Cultured (PMID 23370290)
- the compound results in decreased excitatory postsynaptic potential, in Spinal Cord, Posterior Horn Cells (PMID 11008177)

Compound: 2-amino-4-phosphonobutyric acid (MeSH C012729)
